Caption: Simulation diagram of the relationship between insulin signaling pathway and hepatocyte apoptosis. PI3K: Phosphatidylinositol 3-kinase; Akt: Protein kinase B; BAD: Bcl2-associated agonist of cell death; MEK: Mitogen-activated protein kinase kinase; clAP-1: Cell inhibitors of apoptosis protein-1; Cyt C: Cytochrome c; APAF: Apoptotic peptidase activating factor.
Paper: Impaired PI3K/Akt signal pathway and hepatocellular injury in high-fat fed rats. Ji-Wu Han, et al. World J Gastroenterol. 2010 Dec 28;16(48):6111-6118. PMC3012583, Figure 5
Pathway figure: Simulation diagram of the relationship between insulin signaling pathway and hepatocyte apoptosis
